Ortholog: RNA polymerase sigma-O factor
KEGG ortholog K26992
Symbol: sigO

## Functional classification
- KEGG Orthology (KO) > Brite Hierarchies > Protein families: genetic information processing > Transcription machinery
- Transcription machinery > Prokaryotic type > Bacterial type > RNA polymerase > Sigma factors

## Genes in model organisms
- Bacillus subtilis subsp. subtilis 168: sigO

## Cross-references
- COG: COG1191
- GO: 0016987

## References
- MacLellan SR et al. A previously unidentified sigma factor and two accessory proteins regulate oxalate decarboxylase expression in Bacillus subtilis. Mol Microbiol 69:954-67 (2008) doi:10.1111/j.1365-2958.2008.06331.x
- MacLellan SR et al. The YvrI alternative sigma factor is essential for acid stress induction of oxalate decarboxylase in Bacillus subtilis. J Bacteriol 191:931-9 (2009) doi:10.1128/JB.01435-08
